MNXR191606: reaction in the MetaNetX namespace

Reaction: pretenellin B (MNXM1100464) + NAD(P) (MNXM137) + 2 H2O (WATER) = pretenellin A (MNXM1368247) + NAD(P)H (MNXM162231) + O2 (MNXM735438)
Not balanced or not checked.
Compounds:
- pretenellin B (MNXM1100464; metacycM:CPD-17123), C21H23NO4, charge 0, SMILES CCC(C)/C=C(C)/C=C/C(=O)C1=C(O)C(C2=CC=C(O)C=C2)=CNC1=O
- NAD(P) (MNXM137; metacycM:NAD-P-OR-NOP), C21H25N7O14P2*, charge -1, SMILES [*]O[C@@H]1[C@H](O)[C@@H](COP(=O)([O-])OP(=O)([O-])OC[C@H]2O[C@@H]([N+]3=CC=CC(C(N)=O)=C3)[C@H](O)[C@@H]2O)O[C@H]1N1C=NC2=C(N)N=CN=C21
- H2O (WATER; mnx:WATER), H2O, charge 0, SMILES [H]O[H]
- pretenellin A (MNXM1368247; seedM:cpd34602), C21H24NO4, charge -1, SMILES CCC(C)C=C(C)C=CC(=O)C1=C([O-])C(CC2=CC=C(O)C=C2)NC1=O
- NAD(P)H (MNXM162231; metacycM:NADH-P-OR-NOP), C21H26N7O14P2*, charge -2, SMILES [*]O[C@@H]1[C@H](O)[C@@H](COP(=O)([O-])OP(=O)([O-])OC[C@H]2O[C@@H](N3C=CCC(C(N)=O)=C3)[C@H](O)[C@@H]2O)O[C@H]1N1C=NC2=C1N=CN=C2N
- O2 (MNXM735438; chebi:15379), O2, charge 0, SMILES O=O

The same reaction in each source database:
- ModelSEED rxn44395: O2 + 2 H+ + NADH-P-OR-NOP + pretenellin A = 2 H2O + NAD-P-OR-NOP + 3-[(2E,4E)-4,6-dimethyl-2,4-octadienoyl]-4-hydroxy-5-(4-hydroxyphenyl)-2(1H)-pyridinone
